Reaction: D-arabinose-5-phosphate aldose-ketose-isomerase
KEGG reaction R01530

Equation:
D-Arabinose 5-phosphate <=> D-Ribulose 5-phosphate

Compounds:
  D-Ribulose 5-phosphate (C00199, C5H11O8P)
  D-Arabinose 5-phosphate (C01112, C5H11O8P)

Substrate-product pairs:
  D-Ribulose 5-phosphate / D-Arabinose 5-phosphate (RC00541)

Pathways:
  Biosynthesis of various nucleotide sugars (map00541)
  Metabolic pathways (map01100)
  Biosynthesis of nucleotide sugars (map01250)

Modules:
  CMP-3-deoxy-D-manno-octulosonate biosynthesis, ribulose-5P => CMP-KDO (M00063)

Enzymes:
  arabinose-5-phosphate isomerase (EC 5.3.1.13)

Orthologs:
  arabinose 5-phosphate isomerase (gutQ, K02467): E. coli gutQ
  arabinose-5-phosphate isomerase (kdsD, kpsF, K06041): Arabidopsis SETH3; E. coli kdsD

Cross-references:
  RHEA: 23107
